AMP biosynthesis via salvage pathway in Leptospira interrogans serogroup Icterohaemorrhagiae serovar copenhageni (strain Fiocruz L1-130)

Class: Purine metabolism

Sub-pathway: AMP from ADP
Step 1 of 1: Adenylate kinase, gene adk (LIC_12852), UniProt Q72NI2, EC 2.7.4.3
  AMP + ATP = 2 ADP [RHEA:12973]
  Location: Cytoplasm
  Evidence for the pathway: by sequence model

Sub-pathway: AMP from adenine
Step 1 of 1: Adenine phosphoribosyltransferase, gene apt (LIC_20142), UniProt Q75FP0, EC 2.4.2.7
  AMP + diphosphate = 5-phospho-alpha-D-ribose 1-diphosphate + adenine [RHEA:16609]
  Location: Cytoplasm
  Evidence for the pathway: by sequence model
